# Alpha-aminoadipic semialdehyde synthase, mitochondrial (AASS, UniProt Q9UDR5)

Organism: Homo sapiens
EC: 1.5.1.8; 1.5.1.9
Copies in the complex: 2

## Function
Bifunctional enzyme that catalyzes the first two steps in lysine degradation. The N-terminal and the C-terminal contain lysine-ketoglutarate reductase and saccharopine dehydrogenase activity, respectively.

## Reactions catalysed
L-Lysine + NADPH + Oxoglutaric acid => Saccharopine + NADP + Water
Saccharopine + Water + NAD => Allysine + L-Glutamic acid + NADH